Organism: Mesorhizobium japonicum (strain LMG 29417 / CECT 9101 / MAFF 303099) (Mesorhizobium loti (strain MAFF 303099))

Sub-pathway: heme O from protoheme
Step 1 of 1: Protoheme IX farnesyltransferase 1, gene ctaB1 (mll1047), UniProt Q98LF1, EC 2.5.1.141
  heme b + (2E,6E)-farnesyl diphosphate + H2O = Fe(II)-heme o + diphosphate [RHEA:28070]
  Location: Cell inner membrane; Multi-pass membrane protein
  Evidence for the pathway: by sequence model
Step 1 of 1: Protoheme IX farnesyltransferase 2, gene ctaB2 (mlr7493), UniProt Q985X0, EC 2.5.1.141
  heme b + (2E,6E)-farnesyl diphosphate + H2O = Fe(II)-heme o + diphosphate [RHEA:28070]
  Location: Cell inner membrane; Multi-pass membrane protein
  Evidence for the pathway: by sequence model

Pathway: heme O biosynthesis (porphyrin-containing compound metabolism) in Mesorhizobium japonicum (strain LMG 29417 / CECT 9101 / MAFF 303099) (Mesorhizobium loti (strain MAFF 303099)).
